Pathway figure: Effects of Tormentic Acid and Extracts from Callistemon citrinus on Candida albicans and Candida tropicalis Growth and Inhibition of Ergosterol Biosynthesis in Candida albicans
Paper: The Effects of Tormentic Acid and Extracts from Callistemon citrinus on Candida albicans and Candida tropicalis Growth and Inhibition of Ergosterol Biosynthesis in Candida albicans. Chido Bvumbi, et al. ScientificWorldJournal. 2021;2021:8856147. PMC8478599, F12
Possible Homo sapiens genes, matched automatically to the figure's text: IDI1, ERG28, HMGB1, HMGB1P5, FDFT1, LMAN1L, KCNH2, CUZD1, MSMO1, KCNH6, ERG, SC5D, KCNH7

Caption: The ergosterol biosynthetic pathway. The pathway has been divided into three subpathways, the mevalonate pathway, the late pathway, and the alternative pathway, which can occur in the event of inactivation of lanosterol metabolizing enzymes. Shown in red are some common types of antifungal drugs at their site of action within this pathway adopted from [].
